Candidate Homo sapiens genes, from OCR of the figure and alias matching: FYN, RHOA, CA1, LYN

Caption: Src family kinases in Gq- and Gi-coupled receptor signaling. (Ai) The Gq-coupled PAR-4 signals via the activation of phospholipase β (PLCβ), which hydrolyses PI4,5P2 to the second messengers DAG and IP3, which in turn activate serine/threonine PKC and facilitate Ca2+ mobilization, respectively. The SFK Fyn associates with PKCδ downstream of PLCβ, and they reciprocally activate one another. Increased Ca2+ concentration contributes to SFK activation. SFKs lie upstream of the PI3K/Akt pathway. (Aii) PAR-4 coupled to G12/13 mediates platelet shape change via the RhoA/ROCK/MLC pathway. Fyn activated downstream of G12/13 inhibits signaling via Gq-coupled PAR-4. (B) The Gi-coupled ADP receptor P2Y12 signals by inhibiting adenylate cyclase/cAMP/protein kinase A (PKA) and Gβγ-mediated activation of PI3K/Akt. The SFKs Lyn and Fyn bind directly to the Gα subunit and play a critical role in initiating signaling via the PI3K/Akt pathway.
Paper: Src family kinases: at the forefront of platelet activation. Yotis A. Senis, et al. Blood. 2014 Sep 25;124(13):2013-2024. PMC4186533, Figure 6
Pathway figure: Src family kinases in Gq- and Gi-coupled receptor signaling
